HrcA regulon
Corynebacterium glutamicum ATCC 13032, RegPrecise 3

Biological process: Heat shock response
Effector: Heat shock
Regulator family: HrcA
Regulator locus tag: cg2516
Regulog: HrcA - Corynebacteriaceae
Regulator type: Transcription factor
Regulation mode: repressor
Size: 5 genes in 2 operons
Method: comparative genomics reconstruction; positions are relative to the first gene's start codon

Regulated operons:
- groL2. Sites: CTTGCACTCACACCCCTTGAGTGCTAG at -183 (score 7); TTAGCACTCAACTAATCAGAGTGCCAA at -148 (score 5.2). Genes: groL2 (cg3011): Heat shock protein 60 family chaperone GroEL.
- groS-groL1-tnp1a-groL1. Site: TTAGCACCCTCAACAGTTGAGTGCTGG at -147 (score 5.9). Genes: groS (cg0690): Heat shock protein 60 family co-chaperone GroES; groL1 (cg0691): Heat shock protein 60 family chaperone GroEL; tnp1a (cg0692): Transposase; groL1 (cg0693): Heat shock protein 60 family chaperone GroEL.
